Reaction: (+)-5-epi-aristolochene (MNXM1108021) + H(+) (MNXM1) + O2 (MNXM735438) + NADPH (MNXM738702) = NADP(+) (MNXM5) + 1-deoxycapsidiol (MNXM9611) + H2O (WATER)
Mass and charge balanced.
Compounds:
- (+)-5-epi-aristolochene (MNXM1108021; chebi:23925), C15H24, charge 0, SMILES C=C(C)[C@@H]1CC=C2CCC[C@@H](C)[C@@]2(C)C1
- H(+) (MNXM1; mnx:PROTON), H, charge 1, SMILES [H+]
- O2 (MNXM735438; chebi:15379), O2, charge 0, SMILES O=O
- NADPH (MNXM738702; chebi:57783), C21H26N7O17P3, charge -4, SMILES NC(=O)C1=CN([C@@H]2O[C@H](COP(=O)([O-])OP(=O)([O-])OC[C@H]3O[C@@H](N4C=NC5=C4N=CN=C5N)[C@H](OP(=O)([O-])[O-])[C@@H]3O)[C@@H](O)[C@H]2O)C=CC1
- NADP(+) (MNXM5; chebi:58349), C21H25N7O17P3, charge -3, SMILES NC(=O)C1=CC=C[N+]([C@@H]2O[C@H](COP(=O)([O-])OP(=O)([O-])OC[C@H]3O[C@@H](N4C=NC5=C4N=CN=C5N)[C@H](OP(=O)([O-])[O-])[C@@H]3O)[C@@H](O)[C@H]2O)=C1
- 1-deoxycapsidiol (MNXM9611; chebi:72638), C15H24O, charge 0, SMILES C=C(C)[C@@H]1CC=C2CC[C@@H](O)[C@@H](C)[C@@]2(C)C1
- H2O (WATER; mnx:WATER), H2O, charge 0, SMILES [H]O[H]

The same reaction in each source database:
- ModelSEED: NADPH + O2 + H+ + 5-Epiaristolochene = H2O + NADP + 1-deoxy-capsidiol

Names: 5-epi-aristolochene 3-hydroxylase; RXN-4802.c

Source identifiers: ModelSEED rxn24013
MetaNetX MNXR176864
